MNXR185407: RING-type E3 ubiquitin transferase

Reaction: S-ubiquitinyl-UCP-E2-L-cysteine (MNXM1091464) + Protein-L-lysine (MNXM680858) = 4 H(+) (MNXM1) + an [L-cysteine desulfurase] (MNXM6308) + N6-monoubiquitinyl-[protein]-L-lysine (MNXM6407)
Mass and charge balanced.
EC numbers: 2.3.2.27 (RING-type E3 ubiquitin transferase); 2.3.2.31 (RBR-type E3 ubiquitin transferase)

The same reaction in each source database:
- ModelSEED rxn43851: Protein-L-lysine + S-ubiquitinyl-UCP-E2-L-cysteine = L-Cysteine-Desulfurases + PROTEIN-N-UBIQUITYL-LYSINE
